# L-Pipecolate <=> 1-Indolizidinone
KEGG reaction R08415

[Equation]
L-Pipecolate <=> 1-Indolizidinone

[Compounds]
  L-Pipecolate (C00408, C6H11NO2)
  1-Indolizidinone (C16697, C8H13NO)

[Substrate-product pairs]
  L-Pipecolate / 1-Indolizidinone (RC02176)

[Pathways]
  Tropane, piperidine and pyridine alkaloid biosynthesis (map00960)
  Biosynthesis of secondary metabolites (map01110)

[Comment]
  multi-step reaction
  incomplete reaction
